Caption: Schematic representation of established and potential interactions between the DMG and neuronal microenvironments. (A) DMGs form a complex network involving direct communication with neurons and glioma cells. (B) Typically, synaptic neuron interaction occurs through the NLG3/NRXN axis. Metalloproteinase ADAM10 cleaves NLG3 and is subsequently directed towards an unidentified receptor, leading to glioma cell proliferation through the activation of FAK and subsequently the PI3K/AKT pathway. (C) A rapid action potential is propagated from presynaptic neurons to DMG cells through calcium-permeable (GluA2) AMPA receptors, leading to glioma proliferation. Other synaptic receptors might be also involved in the propagation of neuron activity as well as downstream calcium signalling pathways mediated by CAMKIIA. Polyamines, short, positively charged molecules recently found to be upregulated in DMGs may also modulate the activity of GLUA2-AMPARs. (D) DMGs and HGGs can communicate with each other through gap junctions, promoting proliferation and resistance to radiotherapy. Long potentials were found to be mediated in DMGs through gap junctions. (E) Gliomas exhibiting specific PI3K mutations such as a C240R variant may increase synaptogenesis in neurons through the release of GPC3. Abbreviations: neuroligin 3 (NRLG3), neurexin (NRXN), a disintegrin and metalloproteinase domain-containing protein 10 (ADAM10), focal adhesion kinase (FAK), phosphoinositide 3-kinase (PI3K), protein kinase B (AKT), α-amino-3-hydroxy-5-methyl-4-isoxazolepropionic acid receptor (AMPAR), Ca2+/calmodulin-dependent protein kinase II A (CAMKIIα), phosphatidylinositol-4,5-bisphosphate 3-kinase catalytic subunit alpha (PIK3CA) and glypican 3 (GPC3).
Paper: Therapeutic Targets in Diffuse Midline Gliomas—An Emerging Landscape. Elisha Hayden, et al. Cancers (Basel). 2021 Dec;13(24):6251. PMC8699135, F4
Pathway figure: Therapeutic Targets in Diffuse Midline Gliomas—An Emerging Landscape
